A KEGG ortholog group

Functional classification:
- KEGG Orthology (KO) > Brite Hierarchies > Protein families: genetic information processing > DNA repair and recombination proteins
- DNA repair and recombination proteins > Eukaryotic type > DSBR (double strand breaks repair) > HR (homologous recombination) > Other HR factors

This ortholog is single-strand annealing weakened protein 1.
KEGG ortholog K15080
Symbol: SAW1

Genes in model organisms:
- Saccharomyces cerevisiae (budding yeast): SAW1

References:
- Li F et al. Microarray-based genetic screen defines SAW1, a gene required for Rad1/Rad10-dependent processing of recombination intermediates. Mol Cell 30:325-35 (2008) PMID:18471978
